Cacng4 (MGI:MGI:1859167)
GO-CAM causal activity model. Organism: Mus musculus.

Annotated activities:
- Cacng4 acts causally upstream of or within transmission of nerve impulse [genetic interaction: PMID 15677329]
Other statements:
- Cacng4 (part of AMPA glutamate receptor complex) [direct assay: PMID 22632720]